Organism: Homo sapiens

Regulation collected from pathway and interaction resources:
1. EPAS1 (Endothelial PAS domain-containing protein 1) regulates transcription of [this gene product] [PAZAR; PMID 20061373]
2. Binding partners, no direction known: PTN [HPRD, SPIKE; PMID 16169070, 17145710]

Intercellular roles and location: intracellular, receptor, transmembrane

Target: SLC25A36
Identifier: Q96CQ1
Protein name: Solute carrier family 25 member 36